Pathway: tRNA modification
Organism: Cereibacter sphaeroides (strain KD131 / KCTC 12085) (Rhodobacter sphaeroides)

Class: tRNA modification

Member: tRNA-cytidine(32) 2-sulfurtransferase, gene ttcA (RSKD131_2456), UniProt B9KNZ4, EC 2.8.1.-
  cytidine(32) in tRNA + S-sulfanyl-L-cysteinyl-[cysteine desulfurase] + AH2 + ATP => 2-thiocytidine(32) in tRNA + L-cysteinyl-[cysteine desulfurase] + A + AMP + diphosphate + H(+) [RHEA:57048]
  Cofactors: Mg(2+), [4Fe-4S] cluster
  Location: Cytoplasm
  Function: Catalyzes the ATP-dependent 2-thiolation of cytidine in position 32 of tRNA, to form 2-thiocytidine (s(2)C32). The sulfur atoms are provided by the cysteine/cysteine desulfurase (IscS) system.
  Evidence for the pathway: by sequence model
